Target: HNRNPC
Organism: Homo sapiens
Identifier: P07910
Protein name: Heterogeneous nuclear ribonucleoproteins C1/C2

Regulation collected from pathway and interaction resources:
- CSNK2A1 (Casein kinase II subunit alpha) inhibits HNRNPC [HPRD, HPRD-phos, PhosphoPoint, PhosphoSite, SIGNOR, iPTMnet, phosphoELM; PMID 12564933, 17287340, 17693683, 18452278, 18669648, 18691976, 19413330, 19651622, 19664995, 20058876, 20068231, 20166139, 15302935, 15687492, 17081983]
- CSNK2A2 (Casein kinase II subunit alpha') acts on HNRNPC [HPRD, HPRD-phos, PhosphoPoint, PhosphoSite, SIGNOR, iPTMnet, phosphoELM; PMID 12564933, 17287340, 17693683, 18452278, 18669648, 18691976, 19413330, 19651622, 19664995, 20058876, 20068231, 20166139, 15302935, 15687492, 17081983]
- CSNK1A1 (Casein kinase I isoform alpha) activates (majority of sources) or inhibits HNRNPC [HPRD, HPRD-phos, PhosphoNetworks, PhosphoPoint, PhosphoSite, SIGNOR, SPIKE, iPTMnet, phosphoELM; PMID 15687492, 17287340, 18452278, 18669648, 18691976, 19651622, 19664995, 20058876, 20068231, 20166139, 12564933, 15302935, 17081983]
- Signalling regulators without a cited paper, each acts on HNRNPC: ATM [SPIKE]
- AR (Androgen receptor) regulates transcription of HNRNPC [HTRIdb; PMID 20610535]
- FOXP3 (Forkhead box protein P3) regulates transcription of HNRNPC [HTRIdb; PMID 20554955]
- hsa-miR-183* targets the mRNA of HNRNPC [miRTarBase; PMID 33474615]
- hsa-miR-944 targets the mRNA of HNRNPC [miRTarBase; PMID 34952600]
- Phosphorylation at Ser239 by CSNK2A2 [HPRD; PMID 12564933, 17287340, 17693683, 18452278, 18669648, 18691976, 19413330, 19651622, 19664995, 20058876, 20068231, 20166139]; CSNK2A1 [HPRD; PMID 12564933, 17287340, 17693683, 18452278, 18669648, 18691976, 19413330, 19651622, 19664995, 20058876, 20068231, 20166139]
- Phosphorylation at Ser240 by CSNK1A1 [HPRD, KEA; PMID 15687492, 17287340, 18452278, 18669648, 18691976, 19651622, 19664995, 20058876, 20068231, 20166139, 12564933, 17081983]
- Phosphorylation at Ser247 by CSNK2A2 [HPRD, KEA; PMID 12564933, 17287340, 17693683, 18452278, 18669648, 18691976, 19413330, 19651622, 19664995, 20058876, 20068231, 20166139, 15302935, 15687492, 17081983]; CSNK2A1 [HPRD, KEA; PMID 12564933, 17287340, 17693683, 18452278, 18669648, 18691976, 19413330, 19651622, 19664995, 20058876, 20068231, 20166139, 15302935, 15687492, 17081983]; CSNK1A1 [KEA; PMID 12564933, 15302935, 15687492, 17081983]
- Phosphorylation at Ser253 by CSNK1A1 [HPRD, KEA, PhosphoNetworks, PhosphoSite, SIGNOR, phosphoELM; PMID 15687492, 17287340, 18452278, 18669648, 18691976, 19651622, 19664995, 20058876, 20068231, 20166139, 12564933, 17081983]
- Phosphorylation at Ser260 by CSNK2A2 [HPRD, KEA, PhosphoSite, SIGNOR, phosphoELM; PMID 12564933, 17287340, 17693683, 18452278, 18669648, 18691976, 19413330, 19651622, 19664995, 20058876, 20068231, 20166139, 15302935, 15687492, 17081983]; CSNK2A1 [HPRD, KEA, PhosphoSite, SIGNOR, phosphoELM; PMID 12564933, 17287340, 17693683, 18452278, 18669648, 18691976, 19413330, 19651622, 19664995, 20058876, 20068231, 20166139, 15302935, 15687492, 17081983]; CSNK1A1 [HPRD, KEA, PhosphoSite, SIGNOR, phosphoELM; PMID 12564933, 15302935, 15687492, 17081983]
- Phosphorylation at Ser299 by CSNK1A1 [HPRD, KEA, PhosphoNetworks, PhosphoSite, SIGNOR, phosphoELM; PMID 12564933, 15302935, 15687492, 17081983]
- Binding partners, no direction known: AP1M1 [HPRD, SPIKE; PMID 16189514]; CCDC85B [HPRD, SPIKE; PMID 16189514]; CDC5L [HINT, IntAct; PMID 20467437, 33961781, 30021884]; DDX21 [IntAct, SPIKE; PMID 30021884, 17145710]; DHX9 [HINT, HPRD; PMID 11687588, 35271311, 15034300]; FXR2 [HPRD, SPIKE; PMID 16189514, 16713569]; GRB2 [HPRD, Lit-BM-17, SPIKE; PMID 9516488, 16189514]; HNRNPA1 [HINT, IntAct; PMID 11546873, 22446626, 35271311, 30021884]; HNRNPC [HINT, HPRD, HuRI, InnateDB, IntAct, Lit-BM-17; PMID 10772858, 15936032, 16189514, 21516116, 22365833, 25416956, 32296183]; HNRNPCL1 [HINT, HuRI, IntAct; PMID 33961781, 32296183]; HNRNPCL2 [HINT, HuRI, IntAct; PMID 33961781, 32296183]; HNRNPD [HINT, Lit-BM-17; PMID 35271311, 22365833, 26496610]; ILF3 [BioGRID, HINT; PMID 18337511, 33961781, 35271311]; KPNA3 [HINT, HPRD, IntAct, SPIKE; PMID 35271311, 16189514, 19447967, 25416956, 16713569]; KPNA4 [HINT, HuRI, IntAct; PMID 35271311, 25416956, 32296183]; KRAS [HPRD, SPIKE; PMID 16189514]; LMO3 [HPRD, SPIKE; PMID 16189514, 16713569]; PDGFB [HPRD, SPIKE; PMID 10409733, 16189514]; PHKB [HPRD, SPIKE; PMID 16189514]; PIN1 [HPRD, SPIKE; PMID 16189514, 16713569]; RALY [HINT, HuRI, IntAct; PMID 33961781, 22365833, 30021884]; RALYL [HPRD, HuRI, IntAct, SPIKE; PMID 16189514, 19447967, 25416956]; RBM41 [HPRD, IntAct, SPIKE; PMID 16189514, 21516116, 25416956, 17145710]; SDCBP [HuRI, IntAct; PMID 25416956, 32296183]; SF3B2 [HINT, IntAct; PMID 33961781, 22365833]; SUMO1 [HuRI, IntAct; PMID 25416956, 32296183]; UBE2I [HPRD, SPIKE; PMID 16189514, 16713569]; YWHAE [HINT, InnateDB; PMID 16260042, 20462248]; YWHAZ [IntAct, SPIKE; PMID 15161933]; ZNF581 [HPRD, SPIKE; PMID 16189514]

Intercellular roles and location: ecm, extracellular, intracellular